3-(indol-3-yl)propionic acid
Homo sapiens, Comparative Toxicogenomics Database, MeSH C095446

Effects on cell and tissue processes:
- 3-(indol-3-yl)propionic acid inhibits the reaction [APP protein results in increased cell death], in Sympathetic Nervous System, Cell Line, Tumor (PMID 10419516)
- 3-(indol-3-yl)propionic acid inhibits the reaction [Hydrogen Peroxide results in increased cell death], in Sympathetic Nervous System, Cell Line, Tumor (PMID 10419516)
- [Copper co-treated with 3-(indol-3-yl)propionic acid co-treated with [arsenic trichloride results in increased abundance of Arsenic]] results in decreased cellular metabolic process, in Liver, Cell Line, Tumor (PMID 35809665)
- 3-(indol-3-yl)propionic acid inhibits the reaction [[Copper co-treated with [arsenic trichloride results in increased abundance of Arsenic]] results in increased DNA catabolic process, endonucleolytic], in Liver, Cell Line, Tumor (PMID 35809665)
- 3-(indol-3-yl)propionic acid inhibits the reaction [[[Copper co-treated with [arsenic trichloride results in increased abundance of Arsenic]] affects mitotic cell cycle process] which results in decreased G0 to G1 transition], in Liver, Cell Line, Tumor (PMID 35809665)
- 3-(indol-3-yl)propionic acid inhibits the reaction [[[Copper co-treated with [arsenic trichloride results in increased abundance of Arsenic]] affects mitotic cell cycle process] which results in increased G2/M transition of mitotic cell cycle], in Liver, Cell Line, Tumor (PMID 35809665)
- 3-(indol-3-yl)propionic acid inhibits the reaction [[[Copper co-treated with [arsenic trichloride results in increased abundance of Arsenic]] affects glutathione metabolic process] which results in decreased abundance of Glutathione], in Liver, Cell Line, Tumor (PMID 35809665)
- [3-(indol-3-yl)propionic acid co-treated with Copper co-treated with [arsenic trichloride results in increased abundance of Arsenic]] results in increased lipid oxidation, in Liver, Cell Line, Tumor (PMID 35809665)
- [[3-(indol-3-yl)propionic acid co-treated with Copper co-treated with [arsenic trichloride results in increased abundance of Arsenic]] results in increased lipid oxidation] which results in increased abundance of Thiobarbituric Acid Reactive Substances, in Liver, Cell Line, Tumor (PMID 35809665)
- 3-(indol-3-yl)propionic acid inhibits the reaction [[Copper co-treated with [arsenic trichloride results in increased abundance of Arsenic]] results in increased lysosomal lumen acidification], in Liver, Cell Line, Tumor, Lysosomes (PMID 35809665)
- 3-(indol-3-yl)propionic acid inhibits the reaction [[Copper co-treated with [arsenic trichloride results in increased abundance of Arsenic]] affects regulation of mitochondrial membrane potential], in Liver, Cell Line, Tumor (PMID 35809665)
- 3-(indol-3-yl)propionic acid inhibits the reaction [APP protein results in increased response to oxidative stress], in Sympathetic Nervous System, Cell Line, Tumor (PMID 10419516)
- 3-(indol-3-yl)propionic acid inhibits the reaction [Hydrogen Peroxide results in increased response to oxidative stress], in Sympathetic Nervous System, Cell Line, Tumor (PMID 10419516)
- 3-(indol-3-yl)propionic acid inhibits the reaction [[Copper co-treated with [arsenic trichloride results in increased abundance of Arsenic]] results in increased superoxide dismutase activity], in Liver, Cell Line, Tumor (PMID 35809665)
